ATP5MG (Homo sapiens): relations recorded in Recon X
These relations were computed from reaction records, so a cited paper may support only one of the underlying steps.

ATP5MG catalyses a step that follows the step catalysed by AK2 [PMID 195572, 8843353, 9434148, 11485571, 11959398, 12110673 and 1 more]; AK3 [PMID 11485571, 11959398, 12110673, 15528193]; NME4 [PMID 9098850, 9099850, 11959398, 12110673, 15528193].
ATP5MG catalyses a step that precedes the step catalysed by NME4 [PMID 9098850, 9099850, 11959398, 12110673, 15528193].
ATP5MG controls consumption of ADP [PMID 11959398, 12110673, 15528193]; hydrogenphosphate [PMID 11959398, 12110673, 15528193].
ATP5MG controls production of ATP(4-) [PMID 11959398, 12110673, 15528193].
ATP5MG is in a complex with ATP5F1A [PMID 12110673, 14681455, 25938092, 26297831]; ATP5F1B [PMID 12110673, 14681455, 25938092, 26297831]; ATP5F1C [PMID 12110673, 14681455, 25938092, 26297831]; ATP5F1D [PMID 12110673, 14681455, 25938092, 26297831]; ATP5F1E [PMID 12110673, 14681455, 25938092, 26297831]; ATP5MC1 [PMID 12110673, 14681455, 25938092, 26297831]; ATP5MC2 [PMID 14681455, 25938092, 26297831]; ATP5MC3 [PMID 14681455, 25938092, 26297831]; ATP5ME [PMID 12110673, 14681455, 25938092, 26297831]; ATP5MF [PMID 12110673, 14681455, 25938092, 26297831]; ATP5PB [PMID 12110673, 14681455, 25938092, 26297831]; ATP5PD [PMID 12110673, 14681455, 25938092, 26297831]; ATP5PF [PMID 12110673, 14681455, 25938092, 26297831]; NSF.